Organism: Homo sapiens

Regulation collected from pathway and interaction resources:
1. AR (Androgen receptor) regulates transcription of [this gene product] [HTRIdb; PMID 20610535]
2. E2F4 (Transcription factor E2F4) regulates transcription of [this gene product] [HTRIdb; PMID 17531812]
3. SREBF1 (Sterol regulatory element-binding protein 1) induces transcription of [this gene product] [ENCODE-proximal, GEREDB, ReMap, TFactS, DoRothEA confidence D; PMID 11792729]
4. hsa-miR-193a-5p targets the mRNA of [this gene product] [miRTarBase; PMID 33504005]
5. Binding partners, no direction known: DHCR7 [InnateDB, SPIKE; PMID 17353931, 17145710]; PAAF1 [InnateDB, SPIKE; PMID 17353931, 17145710]

Intercellular roles and location: intracellular, transmembrane

Target: FADS1
Identifier: O60427
Protein name: Acyl-CoA (8-3)-desaturase